Pathway figure: Two signaling pathways [-]
Paper: Potential Medications or Compounds Acting on Toll-like Receptors in Cerebral Ischemia. Man Li, et al. Curr Neuropharmacol. 2018 Feb;16(2):160-175. PMC5883378, F2
Possible Homo sapiens genes, matched automatically to the figure's text: TLR2, TLR4, TLR5, TLR6, TLR3, TLR7, MAL, MYD88, TRAF3, TRAF6, IRF3, IRF7, TLR8

Caption: Two signaling pathways [-]. MAL is the bridge connecting TLR1/2/4/6 and MyD88. When MyD88 bound to the receptor, the TIR domain of TLRs can then interact with MyD88. At the same time TIR domains can lead to the phosporylation of the IRAK-1 and -4. Both IRAKs lead to the activation and polyubiquitination of the oligomer itself through interaction with TRAF6. The connection between IRAKS and TRAF6 results in the activation of inhibitor of NF-κB (IκB) kinase (IKK), which frees NF-κB from IκB. NF-κB will translocate to the nucleus, and activate some proinflammatory genes. TRAM is necessary for TLR4 but not for TLR3 in TRIF signaling pathway. TRAF3 activated by TRIF will make IRF3 phosphorylated. Phosphorylated IRF3 will translocate into the nuclear to induce type I IFNs and activate IL-10 gene. TRIF can also influence NF-κB through RIP1 and TRAF6. Except for interacting with TRAF6, TLR7, 8 and 9 can also take part in anti-inflammation effects by interacting with TRAF3.
